SynGO synapse annotation of Ap2m1
Organism: Mus musculus
Type: Gene Ontology causal activity model
Rationale: Background: paper shows that stargazin regulates AMPAR trafficking via differential interactions with AP-2 and AP-3 depending on the phosphorylation state of stargazin. The interaction of stargazin with both AP-3 and AP-2 seems to be needed for NMDA-induced AMPA receptor endocytosis, a chemical LTD model, in hippocampal neurons. This is unexpected since only AP-2 complex is known to be involved in clathrin-mediated endocytosis. In further experiments the authors show that it is not the endocytosis that is regulated by AP-3, but the targeting to the lysosomal compartment; if AP-3 function is perturbed the AMPARs are no longer degraded, but travel back to the plasma membrane preventing a run-down of the cell surface receptor levels. Fig 5-S5: "Knockdown of AP-2 or AP-3A inhibits the NMDA-induced removal of surface AMPA receptors" Fig.7: "Suppression of hippocampal CA1-LTD by inhibiting the interaction of STG with AP-2 or AP-3A" This figure supports the relevance of the AP-2 role in in vivo synapses (AP-2 function is perturbed indirectly). Note: authors knocked down two members of the AP-2 complex, beta2 and mu1: "The function of AP-2β can be partly compensated by a highly similar subunit, AP-1β (ref. 23), which is normally incorporated into AP-1. Therefore, to further clarify the specific roles had by AP-2, we knocked down AP-2μ." This makes an argument to annotate other members of the AP-2 complex to the same term. Note: the paper mentions shRNA against AP-2 mu2 subunit. This subunit does not exist in Unitprot. This is traced back to AP-2 subunit mu1 (PMID:12952941) via blast using the two shRNA sequences (>mu1:AAGUGGAUGCCUUUCGGGUCA, >mu2:AACACAGCAACCUCUACUUGG).. Experimental description: "Hippocampi dissected from E16-E17 ICR mice were treated with 10 U ml-1 trypsin and 100 U...."
Gene products: Ap2m1

Annotated activities:
1. activity of Ap2m1 [RNAi, cell-based assay, wide-field fluorescence microscopy: PMID 24217640]
   part of: postsynaptic neurotransmitter receptor internalization (occurs in glutamatergic synapse (part of hippocampal formation)) [PMID 24217640]